# APC2
Type: protein
Organism: Homo sapiens
Identifier: O95996
Protein name: Adenomatous polyposis coli protein 2

Targets:
1. APC2 up-regulates AXIN1 by binding; target in GSK3B/Axin/APC. PMID 9601641
2. APC2 up-regulates GSK3B/Axin/APC (complex) by binding. PMID 9601641
3. APC2 destabilizes CTNNB1 by relocalization. PMID 10980707